A KEGG ortholog group

Pathways:
  Oxidative phosphorylation (map00190)
  Metabolic pathways (map01100)

Modules:
  Cytochrome bc1 complex respiratory unit (M00151)

Functional classification:
  Enzymes > 7. Translocases > 7.1  Catalysing the translocation of protons > 7.1.1  Linked to oxidoreductase reactions > 7.1.1.8  quinol---cytochrome-c reductase

Name of this ortholog: quinol---cytochrome c reductase cytochrome b subunit, bacillus type
KEGG ortholog K03887
Symbol: qcrB
EC: 7.1.1.8

Genes in model organisms:
  Bacillus subtilis subsp. subtilis 168: qcrB

Cross-references:
  COG: COG1290

References:
  Sone N et al. Bacillus stearothermophilus qcr operon encoding rieske FeS protein, cytochrome b6, and a novel-type cytochrome c1 of quinol-cytochrome c reductase. J Biol Chem 271:12457-62 (1996) PMID:8647852
  Yu J and Le Brun NE. Studies of the cytochrome subunits of menaquinone:cytochrome c reductase (bc complex) of Bacillus subtilis. Evidence for the covalent attachment of heme to the cytochrome b subunit. J Biol Chem 273:8860-6 (1998) PMID:9535866
